# Chd4 (chromodomain helicase DNA binding protein 4)

Organism: Mus musculus
Source: TRRUST v2
Content: regulatory links found by sentence-based text mining and checked by hand

Activated targets (1):
- Cd4 (CD4 antigen): PMID 17980631

Repressed targets (3):
- Id2 (inhibitor of DNA binding 2): PMID 22302795
- Jun (Jun proto-oncogene, AP-1 transcription factor subunit): PMID 22302795
- Ngfr (nerve growth factor receptor (TNFR superfamily, member 16)): PMID 22302795
